Cdc37 (MGI:MGI:109531)
Organism: Mus musculus
Type: Gene Ontology causal activity model

Annotated activities:
- Cdc37 has Hsp90 protein binding [direct assay: PMID 17189825]
- Cdc37 acts causally upstream of or within regulation of type I interferon-mediated signaling pathway [sequence orthology: PMID 16280321]
- Cdc37 acts causally upstream of or within regulation of type II interferon-mediated signaling pathway [sequence orthology: PMID 16280321]
Other statements:
- Cdc37 (located in cytosol) [direct assay: PMID 17189825]